Rimkla (MGI:MGI:3040686)
GO-CAM causal activity model. Organism: Mus musculus.

Annotated activities:
- Rimkla has N-acetyl-L-aspartate-L-glutamate ligase activity [PMID 21454531]
Other statements:
- Rimkla (located in cytoplasm) [PMID 21454531]